sphingolipid biosynthesis (mammals) (MetaCyc pathway; reactions matched in BKMS-react)

1. N-acylsphingosine + phosphatidylcholine = N-acyl-sphingosylphosphorylcholine + 1,2-diacyl-sn-glycerol
   enzyme: sphingomyelin synthase (EC 2.7.8.27) [Homo sapiens SGMS1, SGMS2; Mus musculus Sgms1, Sgms2]
   note: natural substrates, generic
   ids: MetaCyc RXN-15211
2. N-acyl-sphingosylphosphorylcholine + H2O = fatty acid + sphingosylphosphorylcholine
   enzyme: sphingomyelin deacylase (EC 3.5.1.109) [Homo sapiens ASAH1]
   note: natural substrates, generic
   ids: MetaCyc RXN-12339
3. N-acyl-sphingosylphosphorylcholine + H2O = N-acylsphingosine + phosphocholine + H+
   enzyme: sphingomyelin phosphodiesterase (EC 3.1.4.12) [Homo sapiens SMPD1, ENPP7, SMPD3, SMPD4, SMPD2; Mus musculus Smpd1, Enpp7, Smpd3, Smpd4, Smpd5, Smpd2]
   note: natural substrates, generic
   ids: MetaCyc RXN-15212
Gene names in square brackets are Swiss-Prot proteins with that EC number.